Left side:
- an alpha-Neu5Ac-(2->3)-beta-D-Gal-(1->3)-D-GlcNAc derivative [N-acetyl-α-neuraminyl-(2→3)-β-D-galactosyl-(1→3)-N-acetyl-D-glucosaminide(1−)]: CHEBI:146021; formula C25H40N2O19R, charge -1; SMILES *OC1O[C@H](CO)[C@@H](O)[C@H](O[C@@H]2O[C@H](CO)[C@H](O)[C@H](O[C@]3(C(=O)[O-])C[C@H](O)[C@@H](NC(C)=O)[C@H]([C@H](O)[C@H](O)CO)O3)[C@H]2O)[C@H]1NC(C)=O
- GDP-beta-L-fucose [GDP-β-L-fucose(2−)]: CHEBI:57273; formula C16H23N5O15P2, charge -2; SMILES C[C@@H]1O[C@H](OP(=O)([O-])OP(=O)([O-])OC[C@H]2O[C@@H](n3cnc4c(=O)[nH]c(N)nc43)[C@H](O)[C@@H]2O)[C@@H](O)[C@H](O)[C@@H]1O
Right side:
- an alpha-Neu5Ac-(2->3)-beta-D-Gal-(1->3)-[alpha-L-Fuc-(1->4)]-beta-D-GlcNAc derivative [α-N-acetylneuraminosyl-(2→3)-β-D-galactosyl-(1→3)-[α-L-fucosyl-(1→4)]-N-acetyl-β-D-glucosaminide(1−)]: CHEBI:146022; formula C31H50N2O23R, charge -1; SMILES *O[C@@H]1O[C@H](CO)[C@@H](O[C@@H]2O[C@@H](C)[C@@H](O)[C@@H](O)[C@@H]2O)[C@H](O[C@@H]2O[C@H](CO)[C@H](O)[C@H](O[C@]3(C(=O)[O-])C[C@H](O)[C@@H](NC(C)=O)[C@H]([C@H](O)[C@H](O)CO)O3)[C@H]2O)[C@H]1NC(C)=O
- GDP [GDP(3−)]: CHEBI:58189; formula C10H12N5O11P2, charge -3; SMILES Nc1nc2c(ncn2[C@@H]2O[C@H](COP(=O)([O-])OP(=O)([O-])[O-])[C@@H](O)[C@H]2O)c(=O)[nH]1
- H(+) [hydron]: CHEBI:15378; formula H, charge 1; SMILES [H+]
Reaction SMILES (left to right): *OC1O[C@H](CO)[C@@H](O)[C@H](O[C@@H]2O[C@H](CO)[C@H](O)[C@H](O[C@]3(C(=O)[O-])C[C@H](O)[C@@H](NC(C)=O)[C@]([H])([C@H](O)[C@H](O)CO)O3)[C@H]2O)[C@H]1NC(C)=O.C[C@@H]1O[C@H](OP(=O)([O-])OP(=O)([O-])OC[C@H]2O[C@@H](N3/C=N\C4=C3N=C(N)NC4=O)[C@H](O)[C@@H]2O)[C@@H](O)[C@H](O)[C@@H]1O>>*O[C@@H]1O[C@H](CO)[C@@H](O[C@@H]2O[C@@H](C)[C@@H](O)[C@@H](O)[C@@H]2O)[C@H](O[C@@H]2O[C@H](CO)[C@H](O)[C@H](O[C@]3(C(=O)[O-])C[C@H](O)[C@@H](NC(C)=O)[C@]([H])([C@H](O)[C@H](O)CO)O3)[C@H]2O)[C@H]1NC(C)=O.NC1=NC2=C(N=CN2[C@@H]2O[C@H](COP(=O)([O-])OP(=O)([O-])[O-])[C@@H](O)[C@H]2O)C(=O)N1.[H+]
Status: approved, chemically balanced.

Enzymes curated in Swiss-Prot (9 proteins, 6 organisms):
- Homo sapiens (Human): FUT3, 3-galactosyl-N-acetylglucosaminide 4-alpha-L-fucosyltransferase FUT3 (P21217; physiological direction left-to-right; experimental; PMID:11058871); FUT5, 4-galactosyl-N-acetylglucosaminide 3-alpha-L-fucosyltransferase FUT5 (Q11128; physiological direction left-to-right; experimental; PMID:7721776)
- Bos taurus (Bovine): FUT3, 3-galactosyl-N-acetylglucosaminide 4-alpha-L-fucosyltransferase FUT3 (Q11126; physiological direction left-to-right; by similarity)
- Gorilla gorilla gorilla (Western lowland gorilla): FUT5, 4-galactosyl-N-acetylglucosaminide 3-alpha-L-fucosyltransferase FUT5 (Q8HYJ7; physiological direction left-to-right; by similarity)
- Hylobates lar (Lar gibbon) (White-handed gibbon): FUT5, 4-galactosyl-N-acetylglucosaminide 3-alpha-L-fucosyltransferase FUT5 (Q8HYJ3; physiological direction left-to-right; by similarity)
- Pan troglodytes (Chimpanzee): FUT3, 3-galactosyl-N-acetylglucosaminide 4-alpha-L-fucosyltransferase FUT3 (O19058; physiological direction left-to-right; by similarity); FUT5, 4-galactosyl-N-acetylglucosaminide 3-alpha-L-fucosyltransferase FUT5 (P56433; physiological direction left-to-right; by similarity)
- Pongo pygmaeus (Bornean orangutan): FUT5, 4-galactosyl-N-acetylglucosaminide 3-alpha-L-fucosyltransferase FUT5 (Q8HYJ4; physiological direction left-to-right; by similarity); FUT3, 3-galactosyl-N-acetylglucosaminide 4-alpha-L-fucosyltransferase FUT3 (Q8HYJ5; physiological direction left-to-right; by similarity)

Literature: PMID:11058871, PMID:7721776

These participants make up RHEA:62904: an alpha-Neu5Ac-(2->3)-beta-D-Gal-(1->3)-D-GlcNAc derivative + GDP-beta-L-fucose = an alpha-Neu5Ac-(2->3)-beta-D-Gal-(1->3)-[alpha-L-Fuc-(1->4)]-beta-D-GlcNAc derivative + GDP + H(+)
General form of 2 reaction(s):
- N-acetyl-alpha-neuraminosyl-(2->3)-beta-D-galactosyl-(1->3)-N-acetyl-beta-D-glucosaminyl-(1->3)-beta-D-galactosyl-(1->4)-beta-D-glucosyl-(1<->1')-N-acyl-sphing-4-enine + GDP-beta-L-fucose = N-acetyl-alpha-neuraminosyl-(2->3)-beta-D-galactosyl-(1->3)-alpha-L-fucosyl-(1->4)-[N-acetyl-beta-D-glucosaminyl-(1->3)]-beta-D-galactosyl-(1->4)-beta-D-glucosyl-(1<->1')-N-acyl-sphing-4-enine + GDP + H(+) (RHEA:47888)
- methyl 8-{[N-acetyl-alpha-neuraminosyl-(2->3)-beta-D-galactosyl-(1->3)-N-acetyl-beta-D-glucosaminyl]oxy}nonanoate + GDP-beta-L-fucose = methyl 8-{[N-acetyl-alpha-neuraminosyl-(2->3)-beta-D-galactosyl-(1->3)-[alpha-L-fucosyl-(1->4)]-N-acetyl-beta-D-glucosaminyl]oxy}nonanoate + GDP + H(+) (RHEA:62856)
